Organism: Homo sapiens
Category: Metabolic

Proteins
Cytochrome P450 3A4 (CYP3A4, P08684)

Compounds and other labels in the diagram
Liver; Remoxipride

Description
Metabolites of Remoxipride are predicted with biotransformer.

References
PMID 35536252

Pathway: Remoxipride Predicted Metabolism Pathway new (PW176126)